microRNA: mmu-miR-1966-5p
Species: Mus musculus
Database: miRTarBase
Content: experimentally tested microRNA to target interactions; genes are those of the organism named

Weak evidence from HITS-CLIP, PMID 21258322 (1):
- Ttc38 (tetratricopeptide repeat domain 38)

Weak evidence from HITS-CLIP, PMID 23597149 (1):
Ppp1r16b

Weak evidence from HITS-CLIP, PMID 25083871 (3):
- Tril (TLR4 interactor with leucine-rich repeats)
- Creld1 (cysteine-rich with EGF-like domains 1)
- Acad9 (acyl-Coenzyme A dehydrogenase family, member 9)
